# Bromacil
KEGG compound C10911

Properties:
- Formula: C9H13BrN2O2
- Exact mass: 260.0160
- Mol weight: 261.12

Classification:
- Pesticides > Pesticides > Herbicides > Uracil herbicides

Cross-references:
- CAS: 314-40-9
- PubChem: 13094
- NIKKAJI: J8.594D
